An enzyme class
Reactions measured:
- NAD+ + (3S)-3-Hydroxyacyl-CoA <-> NADH + H+ + 3-Oxoacyl-CoA
- NAD+ + (S)-3-Hydroxybutanoyl-CoA <-> NADH + H+ + Acetoacetyl-CoA
- NADP+ + (S)-3-Hydroxybutanoyl-CoA <-> H+ + NADPH + Acetoacetyl-CoA
- NAD+ + (2S,3S)-3-Hydroxy-2-methylbutanoyl-CoA <-> NADH + H+ + 2-Methylacetoacetyl-CoA
- NAD+ + (S)-3-Hydroxyhexadecanoyl-CoA <-> NADH + H+ + 3-Oxopalmitoyl-CoA
- NAD+ + (S)-3-Hydroxytetradecanoyl-CoA <-> NADH + H+ + 3-Oxotetradecanoyl-CoA
- NAD+ + (S)-3-Hydroxydodecanoyl-CoA <-> NADH + H+ + 3-Oxododecanoyl-CoA
- NAD+ + (S)-3-Hydroxydecanoyl-CoA <-> NADH + H+ + 3-Oxodecanoyl-CoA
- NAD+ + (S)-3-Hydroxyoctanoyl-CoA <-> NADH + H+ + 3-Oxooctanoyl-CoA
- NAD+ + (S)-3-Hydroxyhexanoyl-CoA <-> NADH + H+ + 3-Oxohexanoyl-CoA
- NAD+ + (S)-3-Hydroxyisobutyrate <-> NADH + H+ + (S)-Methylmalonate semialdehyde
- NAD+ + (Hydroxymethylphenyl)succinyl-CoA <-> NADH + H+ + Benzoylsuccinyl-CoA
- NADH + H+ + Acetoacetyl-S-pantetheine <-> NAD+ + (S)-3-Hydroxybutanoyl-S-pantetheine
- NADH + H+ + S-(3-Oxobutyl)-CoA <-> NAD+ + 3-Hydroxybutyl-CoA

EC 1.1.1.35, 3-hydroxyacyl-CoA dehydrogenase (SABIO-RK enzyme)
Other names: (S)-3-hydroxyacyl-CoA:NAD+ oxidoreductase; beta-hydroxyacyl dehydrogenase; beta-keto-reductase; 3-keto reductase; 3-hydroxyacyl coenzyme A dehydrogenase; beta-hydroxyacyl-coenzyme A synthetase; beta-hydroxyacylcoenzyme A dehydrogenase; beta-hydroxybutyrylcoenzyme A dehydrogenase; 3-hydroxyacetyl-coenzyme A dehydrogenase; L-3-hydroxyacyl coenzyme A dehydrogenase; L-3-hydroxyacyl CoA dehydrogenase; beta-hydroxyacyl CoA dehydrogenase; 3beta-hydroxyacyl coenzyme A dehydrogenase; 3-hydroxybutyryl-CoA dehydrogenase; beta-ketoacyl-CoA reductase; beta-hydroxy acid dehydrogenase; 3-L-hydroxyacyl-CoA dehydrogenase; 3-hydroxyisobutyryl-CoA dehydrogenase; 1-specific DPN-linked beta-hydroxybutyric dehydrogenase
Class: Oxidoreductases > Acting on the CH-OH group of donors > With NAD(+) or NADP(+) as acceptor